Organism: Staphylococcus aureus (strain Mu3 / ATCC 700698)

Member: D-alanine--D-alanyl carrier protein ligase, gene dltA (SAHV_0927), UniProt A7X0D6, EC 6.2.1.54
  holo-[D-alanyl-carrier protein] + D-alanine + ATP = D-alanyl-[D-alanyl-carrier protein] + AMP + diphosphate [RHEA:55132]
  Location: Cytoplasm
  Function: Catalyzes the first step in the D-alanylation of lipoteichoic acid (LTA), the activation of D-alanine and its transfer onto the D-alanyl carrier protein (Dcp) DltC. In an ATP-dependent two-step reaction, forms a high energy D-alanyl-AMP intermediate, followed by transfer of the D-alanyl residue as a thiol ester to the phosphopantheinyl prosthetic group of the Dcp. D-alanylation of LTA plays an important role in modulating the properties of the cell wall in Gram-positive bacteria, influencing the net charge of the cell wall.
  Evidence for the pathway: by sequence model
Member: D-alanyl carrier protein, gene dltC (SAHV_0929), UniProt A7X0D9
  Location: Cytoplasm
  Function: Carrier protein involved in the D-alanylation of lipoteichoic acid (LTA). The loading of thioester-linked D-alanine onto DltC is catalyzed by D-alanine--D-alanyl carrier protein ligase DltA. The DltC-carried D-alanyl group is further transferred to cell membrane phosphatidylglycerol (PG) by forming an ester bond, probably catalyzed by DltD. D-alanylation of LTA plays an important role in modulating the properties of the cell wall in Gram-positive bacteria, influencing the net charge of the cell wall.
  Evidence for the pathway: by sequence model

Pathway: lipoteichoic acid biosynthesis (cell wall biogenesis) in Staphylococcus aureus (strain Mu3 / ATCC 700698).
